Organism: Verminephrobacter eiseniae (strain EF01-2)

Sub-pathway: L-leucine from 3-methyl-2-oxobutanoate
Step 1 of 4: 2-isopropylmalate synthase, gene leuA (Veis_3626), UniProt A1WNY5, EC 2.3.3.13
  3-methyl-2-oxobutanoate + acetyl-CoA + H2O = (2S)-2-isopropylmalate + CoA + H(+) [RHEA:21524]
  Cofactors: Mn(2+)
  Location: Cytoplasm
  Function: Catalyzes the condensation of the acetyl group of acetyl-CoA with 3-methyl-2-oxobutanoate (2-ketoisovalerate) to form 3-carboxy-3-hydroxy-4-methylpentanoate (2-isopropylmalate).
  Evidence for the pathway: by sequence model

Pathway: L-leucine biosynthesis (amino-acid biosynthesis) in Verminephrobacter eiseniae (strain EF01-2).
